MNXR106256: Mitochondrial Carrier (MC)

Reaction: succinate [side 1] + isocitrate(3-) [side 2] = succinate [side 2] + isocitrate(3-) [side 1]
Mass and charge balanced. Transport between compartments.
Compounds:
- succinate (MNXM25; chebi:30031), C4H4O4, charge -2, SMILES O=C([O-])CCC(=O)[O-]
- isocitrate(3-) (MNXM89661; chebi:16087), C6H5O7, charge -3, SMILES O=C([O-])CC(C(=O)[O-])C(O)C(=O)[O-]
EC numbers: 2.A.29.7.2

The same reaction in each source database:
- BiGG r2375 (Mitochondrial Carrier (MC)): Isocitrate [cytosol] + Succinate [mitochondrion] = Succinate [cytosol] + Isocitrate [mitochondrion]
- VMH r2375: Isocitrate [mitochondrion] + Succinate [cytosol] => Isocitrate [cytosol] + Succinate [mitochondrion]
